Organism: Homo sapiens
Source: UniProt tissue, tissue

Members (8):
COQ8A, CYP2A13, CYP3A4, FNIP1, FNIP2, IL20, ODAD4, UGT2A2

Category: Nasal mucosa